A mathematical model (Homo sapiens)

Compartments: lyso (size 4711); micro (size 4711); mito (size 4711); cyto (size 4711); peroxy (size 4711); ext (size 4711)

Species
- PI203_204 [cyto]: symbol CC00133_cyto
- Cholesterol_ester_epa [lyso]: symbol CC00042_lyso
- PGP181_181 [mito]: symbol CC00113_mito
- _R__3_Hydroxypalmitoyl_ACP [cyto]: symbol CC01546_cyto
- CDP_DG204_182 [cyto]: symbol CC02465_cyto
- Thymine [cyto]: symbol CC00390_cyto
- Adenosine [mito]: symbol CC00416_mito
- PI182_203 [cyto]: symbol CC00130_cyto
- Palmitate [peroxy]: symbol CC00446_peroxy
- 2_Oxoadipate [cyto]: symbol CC00493_cyto
- 3_Hydroxy_L_kynurenine [cyto]: symbol CC01299_cyto
- Betaine [cyto]: symbol CC00735_cyto
- Imidazole_4_acetaldehyde [cyto]: symbol CC01601_cyto
- stearidonic acid [micro]: symbol CC02423_micro
- Tetrahydrobiopterin [cyto]: symbol CC00465_cyto
- PI182_204 [cyto]: symbol CC00129_cyto
- TAG160_161_203 [cyto]: symbol CC00155_cyto
- Glucose [cyto]: symbol CC00260_cyto
- Fumarate [cyto]: symbol CC00340_cyto
- Quinolinate [cyto]: symbol CC01388_cyto
- Octanoyl_CoA [peroxy]: symbol CC01089_peroxy
- TAG225_226_226 [micro]: symbol CC00192_micro
- Glycine [ext]: symbol CC00265_ext
- Acetyl_CoA [peroxy]: symbol CC00253_peroxy
- Spermidine [ext]: symbol CC00489_ext
- TAG182_203_226 [micro]: symbol CC00185_micro
- 3_Oxohexadecanoyl_ACP [cyto]: symbol CC01824_cyto
- dUDP [mito]: symbol CC00988_mito
- CDP_DG203_182 [mito]: symbol CC02464_mito
- Phosphopantetheine [cyto]: symbol CC00901_cyto
- Phosphocholine [cyto]: symbol CC00662_cyto
- CDP_diacylglycerol_pool [lyso]: symbol CC02187_lyso
- SM_pool [lyso]: symbol CC02203_lyso
- Cholesterol_ester_laur [lyso]: symbol CC00038_lyso
- cAMP [cyto]: symbol CC00654_cyto
- Isoleucine [ext]: symbol CC00554_ext
- CDP_DG182_183 [mito]: symbol CC02461_mito
- Glucono_1,5_lactone_6P [cyto]: symbol CC00953_cyto
- Deoxyinosine [cyto]: symbol CC01712_cyto
- Adenine [ext]: symbol CC00364_ext
- 3PG [cyto]: symbol CC00406_cyto
- Deoxythymidine [ext]: symbol CC00047_ext
- PS182_202 [lyso]: symbol CC00091_lyso
- N_Acetyl_D_mannosamine [cyto]: symbol CC00694_cyto
- NAD+ [mito]: symbol CC00233_mito
- Tryptophan [mito]: symbol CC00300_mito
- TAG160_161_202 [cyto]: symbol CC00154_cyto
- PS182_204 [micro]: symbol CC00089_micro
- TAG182_202_225 [lyso]: symbol CC00190_lyso
- Sphinganine [micro]: symbol CC00776_micro
- Formate [micro]: symbol CC00281_micro
- Glycolate [mito]: symbol CC00375_mito
- Acetoacetyl_ACP [cyto]: symbol CC01806_cyto
- Lignoceroyl_CoA [peroxy]: symbol CC00033_peroxy
- TAG182_203_224 [micro]: symbol CC00183_micro
- TAG160_161_226 [lyso]: symbol CC00160_lyso
- TAG180_181_225 [lyso]: symbol CC00169_lyso
- Myosin7B [cyto]: symbol CC00004_cyto
- Creatinine [cyto]: symbol CC00758_cyto
- PGP204_182 [mito]: symbol CC00114_mito
- PGP182_181 [mito]: symbol CC00112_mito
- HDL [ext]: symbol CC02155_ext
- DG182_182_P [mito]: symbol CC02454_mito
- Glutamate [mito]: symbol CC00254_mito
- Linolenoyl_CoA [cyto]: symbol CC02181_cyto
- GMP [mito]: symbol CC00361_mito
- Valine [cyto]: symbol CC00394_cyto
- DG182_203_P [cyto]: symbol CC00074_cyto
- Lactose [lyso]: symbol CC00440_lyso
- Glutamine [ext]: symbol CC00287_ext
- ADP [mito]: symbol CC00238_mito
- PE182_203 [lyso]: symbol CC00106_lyso
- FADH2 [cyto]: symbol CC00990_cyto
- PE204_224 [cyto]: symbol CC00104_cyto
- GAP [cyto]: symbol CC00336_cyto
- GlcCerd181_160 [lyso]: symbol CC00206_lyso
- TAG160_161_205 [micro]: symbol CC00157_micro
- Malate [mito]: symbol CC00366_mito
- dGDP [mito]: symbol CC00525_mito
- TAG180_181_202 [lyso]: symbol CC00164_lyso
- PS204_224 [mito]: symbol CC00088_mito
- dUTP [cyto]: symbol CC00589_cyto
- PS182_203 [mito]: symbol CC00090_mito
- PI160_161 [lyso]: symbol CC00126_lyso
- Eicosapentaenoic_acid [cyto]: symbol CC00025_cyto
- Cholesterol_ester_gla [cyto]: symbol CC02222_cyto
- 5_Methylthioadenosine [cyto]: symbol CC00385_cyto
- Citrulline [ext]: symbol CC00497_ext
- CoA [peroxy]: symbol CC00240_peroxy
- Linoleoyl_CoA [micro]: symbol CC02180_micro
- 2_Hydroxybutyrate [ext]: symbol CC01888_ext
- DG182_182 [mito]: symbol CC02446_mito
- DG181_181_P [mito]: symbol CC02457_mito
- D_4_Hydroxy_2_oxoglutarate [cyto]: symbol CC01881_cyto
- UDP_glucose [micro]: symbol CC00258_micro
- Guanine [ext]: symbol CC00439_ext
- 1MG224_3P [cyto]: symbol CC00059_cyto
- Ethanolamine [ext]: symbol CC00400_ext
- XTP [cyto]: symbol CC00724_cyto
- Tryptamine [cyto]: symbol CC00548_cyto
- Nicotinamide [ext]: symbol CC00369_ext
- 3_Dehydrosphinganine [cyto]: symbol CC01239_cyto
- PS182_202 [mito]: symbol CC00091_mito
- Cystine [cyto]: symbol CC00609_cyto
- PE160_161 [mito]: symbol CC00102_mito
- PS180_181 [micro]: symbol CC00087_micro
- Aminopropionaldehyde [cyto]: symbol CC00016_cyto
- Phosphocreatine [cyto]: symbol CC01140_cyto
- Palmitate [mito]: symbol CC00446_mito
- Propinol adenylate [cyto]: symbol CC01887_cyto
- Cholesterol_ester_palmn [micro]: symbol CC02217_micro
- CL203_182_182_182 [mito]: symbol CC00136_mito
- Thiamin [ext]: symbol CC00536_ext
- Cholesterol [cyto]: symbol CC00398_cyto
- Cytidine [cyto]: symbol CC00601_cyto
- Dihydrobiopterin [cyto]: symbol CC00462_cyto
- Cholestenol [micro]: symbol CC02318_micro
- TAG182_203_205 [lyso]: symbol CC00182_lyso
- CoA [cyto]: symbol CC00240_cyto
- Folate [cyto]: symbol CC00616_cyto
- gamma_Linolenate [lyso]: symbol CC01976_lyso
- _R__3_Hydroxyoctanoyl_ACP [cyto]: symbol CC01543_cyto
- PS160_161 [mito]: symbol CC00086_mito
- PE204_224 [lyso]: symbol CC00104_lyso
- Cholesterol_ester_myr [lyso]: symbol CC00039_lyso
- Octanoyl_CoA [cyto]: symbol CC01089_cyto
- Palmitoyl_CoA [peroxy]: symbol CC00370_peroxy
- O2. [cyto]: symbol CC00725_cyto
- Docosatetraenoyl_CoA [peroxy]: symbol CC00143_peroxy
- Methionine [ext]: symbol CC00295_ext
- Tetracosapentaenoic_acid [cyto]: symbol CC00044_cyto
- 3_Oxodecanoyl_ACP [cyto]: symbol CC01815_cyto
- 3_Oxohexanoyl_ACP [cyto]: symbol CC01808_cyto
- UDP_glucose [cyto]: symbol CC00258_cyto
- 2_Amino_acetoacetate [mito]: symbol CC01297_mito
- Adenylosuccinate [cyto]: symbol CC01403_cyto
- dTTP [mito]: symbol CC00588_mito
- Fructose_6P [cyto]: symbol CC00308_cyto
- Linoleate [micro]: symbol CC01016_micro
- Taurine [mito]: symbol CC00442_mito
- TAG180_181_226 [cyto]: symbol CC00170_cyto
- FAICAR [cyto]: symbol CC01564_cyto
- ATP [peroxy]: symbol CC00232_peroxy
- Glycerol [mito]: symbol CC00334_mito
- Glucose [lyso]: symbol CC00260_lyso
- Elaidate [cyto]: symbol CC01050_cyto
- Cholesterol_ester_stea [lyso]: symbol CC02218_lyso
- CDP_DG182_202 [mito]: symbol CC00083_mito
- N_Carbamoyl_L_aspartate [cyto]: symbol CC00576_cyto
- 4_Hydroxyphenylpyruvate [cyto]: symbol CC00919_cyto
- PE182_202 [mito]: symbol CC00107_mito
- Hexadecanal [micro]: symbol CC00625_micro
- O2 [mito]: symbol CC00237_mito
- Urate [peroxy]: symbol CC00530_peroxy
- Kynurenine [cyto]: symbol CC00498_cyto
- TAG160_161_182 [lyso]: symbol CC00152_lyso
- GSSG [cyto]: symbol CC00345_cyto
- Deoxythymidine [cyto]: symbol CC00047_cyto
- 2_Hydroxybutyrate [cyto]: symbol CC01888_cyto
- Dihomo_gamma_linolenoyl_CoA [mito]: symbol CC02420_mito
- PS204_224 [micro]: symbol CC00088_micro
- TAG203_204_225 [lyso]: symbol CC00196_lyso
- TAG182_202_205 [micro]: symbol CC00188_micro
- Formate [peroxy]: symbol CC00281_peroxy
- Eicosadienoic_acid [mito]: symbol CC00144_mito
- Stearoyl_CoA [mito]: symbol CC00558_mito
- Succinate [ext]: symbol CC00269_ext
- 2_Oxoglutaramate [mito]: symbol CC00811_mito
- PI180_181 [lyso]: symbol CC00127_lyso
- Hexanoate [cyto]: symbol CC00220_cyto
- _R__4_Phosphopantothenoyl_cysteine [cyto]: symbol CC01496_cyto
- GlcCerd181_180 [cyto]: symbol CC00207_cyto
- Lignoceroyl_CoA [cyto]: symbol CC00033_cyto
- GSH [ext]: symbol CC00276_ext
- Myosin3 [cyto]: symbol CC00009_cyto
- DG160_161 [cyto]: symbol CC00062_cyto
- Dimethylallyl_PP [cyto]: symbol CC00433_cyto
- UDP [cyto]: symbol CC00245_cyto
- PGP203_182 [mito]: symbol CC00115_mito
- Sphinganine [cyto]: symbol CC00776_cyto
- Cytidine [ext]: symbol CC00601_ext
- Pyridoxamine [cyto]: symbol CC00636_cyto
- Decanoyl_CoA [cyto]: symbol CC01633_cyto
- Ornithine [ext]: symbol CC00299_ext
- PS182_204 [mito]: symbol CC00089_mito
- Aspartate [peroxy]: symbol CC00275_peroxy
- TAG180_181_183 [lyso]: symbol CC00163_lyso
- N_Formyl_GAR [cyto]: symbol CC01501_cyto
- Thiamin [cyto]: symbol CC00536_cyto
- _R__Methylmalonyl_CoA [mito]: symbol CC00941_mito
- TAG160_161_180 [micro]: symbol CC00150_micro
- Squalene [micro]: symbol CC00746_micro
- N_Acetylmannosamine_6P [cyto]: symbol CC01477_cyto
- TAG225_226_226 [lyso]: symbol CC00192_lyso
- UDP_xylose [cyto]: symbol CC00401_cyto
- SAM [cyto]: symbol CC00249_cyto
- TAG180_181_203 [lyso]: symbol CC00165_lyso
- Arachidonyl_CoA [mito]: symbol CC02183_mito
- dIDP [mito]: symbol CC00986_mito
- L_erythro_4_Hydroxyglutamate [cyto]: symbol CC01882_cyto
- CDP_DG182_182 [mito]: symbol CC02460_mito
- Sarcosine [mito]: symbol CC00417_mito
- myristic_acid [cyto]: symbol CC02368_cyto
- Formaldehyde [ext]: symbol CC00290_ext
- TAG180_181_204 [micro]: symbol CC00166_micro
- Butyryl_ACP [cyto]: symbol CC01807_cyto
- Acetate [mito]: symbol CC00262_mito
- Propanoyl_CoA [mito]: symbol CC00321_mito
- Urate [cyto]: symbol CC00530_cyto
- Homocysteine [cyto]: symbol CC00371_cyto
- 3_Oxotetradecanoyl_ACP [cyto]: symbol CC01821_cyto
- Phosphocholine [lyso]: symbol CC00662_lyso
- AMP [cyto]: symbol CC00250_cyto
- Arachidonoyl_CoA [cyto]: symbol CC00146_cyto
- CDP_DG182_204 [cyto]: symbol CC00081_cyto
- 3_Methylglutaconyl_CoA [mito]: symbol CC01301_mito
- LPC182_00 [lyso]: symbol CC00214_lyso
- TAG182_204_224 [lyso]: symbol CC00177_lyso
- NAD+ [cyto]: symbol CC00233_cyto
- 4_Methyl_2_oxopentanoate [mito]: symbol CC00431_mito
- Cholesterol_ester_acetate [cyto]: symbol CC00045_cyto
- TAG182_203_225 [lyso]: symbol CC00184_lyso
- CDP_DG182_203 [mito]: symbol CC00082_mito
- PI204_224 [lyso]: symbol CC00128_lyso
- Formate [cyto]: symbol CC00281_cyto
- Arachidonate [ext]: symbol CC00422_ext
- ApoE [micro]: symbol CC00229_micro
- gamma_Linolenoyl_CoA [cyto]: symbol CC02182_cyto
- Squalene [peroxy]: symbol CC00746_peroxy
- 7alpha_Hydroxycholesterol [micro]: symbol CC01366_micro
- TAG180_181_181 [cyto]: symbol CC00161_cyto
- Geranylgeranyl_PP [cyto]: symbol CC00519_cyto
- NH3 [cyto]: symbol CC00244_cyto
- Tyrosine [mito]: symbol CC00305_mito
- Docosapentaenoyl_CoA [cyto]: symbol CC00142_cyto
- Dihomo_gamma_linolenate [cyto]: symbol CC02296_cyto
- Arachidonyl_CoA [peroxy]: symbol CC02183_peroxy
- TAG160_161_180 [cyto]: symbol CC00150_cyto
- TAG182_204_224 [micro]: symbol CC00177_micro
- Palmitate [micro]: symbol CC00446_micro
- TAG203_204_204 [cyto]: symbol CC00193_cyto
- Cholesterol_ester_dihomogla [cyto]: symbol CC00040_cyto
- Cholesterol [micro]: symbol CC00398_micro
- DG204_224_P [mito]: symbol CC00072_mito
- 5_Oxoproline [cyto]: symbol CC01076_cyto
- TAG180_181_205 [micro]: symbol CC00167_micro
- Palmitolate [micro]: symbol CC02178_micro
- cGMP [cyto]: symbol CC00812_cyto
- 2__1,2_Dihydroxyethyl__TPP [cyto]: symbol CC02060_cyto
- HDL [lyso]: symbol CC02155_lyso
- Thiamin_PP [mito]: symbol CC00291_mito
- Stearate [cyto]: symbol CC01013_cyto
- PC182_202 [micro]: symbol CC00099_micro
- Arachidonate [lyso]: symbol CC00422_lyso
- Galactose_1P [cyto]: symbol CC01331_cyto
- GDP_4_dehydro_6_deoxy_D_mannose [cyto]: symbol CC00948_cyto
- Malonyl_CoA [cyto]: symbol CC00306_cyto
- Linolenate [ext]: symbol CC01977_ext
- Glutamine [cyto]: symbol CC00287_cyto
- TAG203_204_226 [micro]: symbol CC00197_micro
- DG204_182 [mito]: symbol CC02451_mito
- Palmitolate [lyso]: symbol CC02178_lyso
- DG203_182 [mito]: symbol CC02450_mito
- PI182_202 [cyto]: symbol CC00131_cyto
- 5_Phosphoribosylamine [cyto]: symbol CC01273_cyto
- Cerd181_180 [cyto]: symbol CC00201_cyto
- sn_Glycerol_3P [peroxy]: symbol CC00315_peroxy
- Glycogenin_G11 [cyto]: symbol CC02325_cyto
- TAG180_181_203 [micro]: symbol CC00165_micro
- UMP [mito]: symbol CC00325_mito
- PC204_224 [lyso]: symbol CC00096_lyso
- TAG160_161_205 [lyso]: symbol CC00157_lyso
- 3_Hydroxy_N6,N6,N6_trimethyl_L_lysine [mito]: symbol CC00962_mito
- Pyruvate [peroxy]: symbol CC00252_peroxy
- Linolenate [micro]: symbol CC01977_micro
- Ferricytochrome b5 [cyto]: symbol CC00837_cyto
- Alanine [cyto]: symbol CC00268_cyto
- Cholesterol_ester_ol [lyso]: symbol CC02219_lyso
- 1,3DPG [cyto]: symbol CC00434_cyto
- Glucose_6P [peroxy]: symbol CC00314_peroxy
- Linoleoyl_CoA [cyto]: symbol CC02180_cyto
- PI225_226 [cyto]: symbol CC00132_cyto
- Hexanoyl_ACP [cyto]: symbol CC01811_cyto
- Guanine [mito]: symbol CC00439_mito
- Histamine [cyto]: symbol CC00543_cyto
- Galactose [cyto]: symbol CC00342_cyto
- Arginine [cyto]: symbol CC00285_cyto
- PE182_204 [cyto]: symbol CC00105_cyto
- Citrulline [mito]: symbol CC00497_mito
- TAG160_161_181 [cyto]: symbol CC00151_cyto
- N_Acetylspermidine [cyto]: symbol CC00015_cyto
- Hydracrylate [mito]: symbol CC00845_mito
- TAG182_203_203 [micro]: symbol CC00180_micro
- DHAP [cyto]: symbol CC00329_cyto
- dAMP [cyto]: symbol CC00524_cyto
- Uridine [ext]: symbol CC00479_ext
- PC182_203 [micro]: symbol CC00098_micro
- Nicotinamide D_ribonucleotide [cyto]: symbol CC00586_cyto
- TAG182_202_225 [cyto]: symbol CC00190_cyto
- Palmitoyl_CoA [cyto]: symbol CC00370_cyto
- NADPH [micro]: symbol CC00235_micro
- Cerd181_160_1P [cyto]: symbol CC00202_cyto
- dGMP [mito]: symbol CC00526_mito
- Deoxyinosine [ext]: symbol CC01712_ext
- Nicotinate ribonucleotide [cyto]: symbol CC00923_cyto
- 1MG203_3P [mito]: symbol CC00061_mito
- PC203_204 [micro]: symbol CC00101_micro
- Formate [mito]: symbol CC00281_mito
- Eicosapentaenoic_acid [peroxy]: symbol CC00025_peroxy
- Hydroxypyruvate [mito]: symbol CC00383_mito
- PE180_181 [cyto]: symbol CC00103_cyto
- PE182_204 [lyso]: symbol CC00105_lyso
- NADH [mito]: symbol CC00234_mito
- Threonine [cyto]: symbol CC00399_cyto
- Leucine [cyto]: symbol CC00341_cyto
- L_Lactate [mito]: symbol CC00397_mito
- TAG182_203_224 [cyto]: symbol CC00183_cyto
- PC182_203 [cyto]: symbol CC00098_cyto
- Cholesterol_ester_lin [lyso]: symbol CC02220_lyso
- UDP [micro]: symbol CC00245_micro
- DG182_183_P [mito]: symbol CC02455_mito
- Lignocerate [cyto]: symbol CC02007_cyto
- Guanosine [mito]: symbol CC00542_mito
- Erythrose_4P [cyto]: symbol CC00467_cyto
- Sphingosine [lyso]: symbol CC00491_lyso
- Argininosuccinate [mito]: symbol CC01333_mito
- TAG182_202_204 [lyso]: symbol CC00187_lyso
- CDP_DG204_222 [cyto]: symbol CC00080_cyto
- Tetracosatetraenoyl_CoA [cyto]: symbol CC00218_cyto
- Arachidonate [cyto]: symbol CC00422_cyto
- TAG180_181_183 [micro]: symbol CC00163_micro
- S__2_Methylbutanoyl__dihydrolipoamide [mito]: symbol CC01596_mito
- PE203_204 [lyso]: symbol CC00109_lyso
- NADP+ [mito]: symbol CC00236_mito
- Propanoate [ext]: symbol CC00378_ext
- Acetoacetate [cyto]: symbol CC00379_cyto
- ApoB100 [lyso]: symbol CC00225_lyso
- Glyoxylate [mito]: symbol CC00274_mito
- SM_d181_180 [micro]: symbol CC00209_micro
- _2E__Tetradecenoyl_ACP [cyto]: symbol CC01822_cyto
- GDP [cyto]: symbol CC00263_cyto
- Ribose_5P [micro]: symbol CC00335_micro
- TAG160_161_203 [micro]: symbol CC00155_micro
- _S__Dihydroorotate [cyto]: symbol CC00505_cyto
- NADPH [mito]: symbol CC00235_mito
- UMP [micro]: symbol CC00325_micro
- DG182_203 [lyso]: symbol CC00066_lyso
- CDP_DG203_204 [cyto]: symbol CC00085_cyto
- Acetyl_CoA [mito]: symbol CC00253_mito
- TAG182_204_226 [micro]: symbol CC00179_micro
- IMP [cyto]: symbol CC00348_cyto
- SM_d181_180 [cyto]: symbol CC00209_cyto
- IDP [peroxy]: symbol CC00324_peroxy
- Tropomyosin_alpha4_chain [cyto]: symbol CC00013_cyto
- THF [mito]: symbol CC00322_mito
- 1MG225_3P [cyto]: symbol CC00060_cyto
- TAG182_204_225 [lyso]: symbol CC00178_lyso
- PE203_204 [micro]: symbol CC00109_micro
- Lauroyl_CoA [mito]: symbol CC01070_mito
- _2E__Dodecenoyl_ACP [cyto]: symbol CC01820_cyto
- Carbamoyl_P [cyto]: symbol CC00384_cyto
- OAA [peroxy]: symbol CC00264_peroxy
- TAG203_204_205 [cyto]: symbol CC00194_cyto
- LPC160_00 [micro]: symbol CC00210_micro
- AKG [cyto]: symbol CC00255_cyto
- gamma_Glutamyl_cysteine [cyto]: symbol CC00707_cyto
- Phosphodimethylethanolamine [cyto]: symbol CC02061_cyto
- Glyceraldehyde [cyto]: symbol CC00656_cyto
- TAG180_181_204 [cyto]: symbol CC00166_cyto
- TAG182_202_205 [cyto]: symbol CC00188_cyto
- TAG203_204_224 [cyto]: symbol CC00195_cyto
- Inositol [cyto]: symbol CC00355_cyto
- Hexadecanoyl_ACP [cyto]: symbol CC01826_cyto
- Docosahexaenoic_acid [mito]: symbol CC00031_mito
- Dimethylallyl_PP [peroxy]: symbol CC00433_peroxy
- _2E__Hexadecenoyl_CoA [cyto]: symbol CC01631_cyto
- Succinyl_CoA [mito]: symbol CC00313_mito
- DG225_226 [cyto]: symbol CC00068_cyto
- L_Carnitine [mito]: symbol CC00490_mito
- OAA [mito]: symbol CC00264_mito
- Pantothenate [cyto]: symbol CC00788_cyto
- 3_Ureidopropionate [cyto]: symbol CC01195_cyto
- Eicosatetraenoic_acid [lyso]: symbol CC00026_lyso
- N_Acetylglucosamine [cyto]: symbol CC00358_cyto
- Methylmalonyl_CoA [mito]: symbol CC00715_mito
- Formylanthranilate [cyto]: symbol CC01772_cyto
- N1_Methyl_4_pyridone_5_carboxamide [cyto]: symbol CC01849_cyto
- 5,10_Methylene_THF [cyto]: symbol CC00360_cyto
- Glutamate [cyto]: symbol CC00254_cyto
- Thyminose [cyto]: symbol CC01066_cyto
- TAG160_161_161 [micro]: symbol CC00149_micro
- Myosin6 [cyto]: symbol CC00002_cyto
- CDP_DG203_204 [lyso]: symbol CC00085_lyso
- PC203_204 [lyso]: symbol CC00101_lyso
- Valine [mito]: symbol CC00394_mito
- 5_Formyl_THF [cyto]: symbol CC01345_cyto
- LPC00_204 [lyso]: symbol CC00215_lyso
- Cystine [ext]: symbol CC00609_ext
- L_Cystathionine [cyto]: symbol CC01136_cyto
- _R__3_Hydroxybutanoate [cyto]: symbol CC00881_cyto
- dGMP [cyto]: symbol CC00526_cyto
- 3_Hydroxyisovaleryl_CoA [mito]: symbol CC01893_mito
- Aspartate [cyto]: symbol CC00275_cyto
- PE203_204 [cyto]: symbol CC00109_cyto
- H2O2 [mito]: symbol CC00256_mito
- TAG203_204_225 [cyto]: symbol CC00196_cyto
- Stearidonoyl_CoA [peroxy]: symbol CC00032_peroxy
- PG203_182 [mito]: symbol CC00121_mito
- PEP [cyto]: symbol CC00296_cyto
- CDP_DG203_182 [cyto]: symbol CC02464_cyto
- L_Glutamate 5_semialdehyde [mito]: symbol CC00914_mito
- _R__3_Hydroxydecanoyl_ACP [cyto]: symbol CC01542_cyto
- Sarcosine [ext]: symbol CC00417_ext
- Mannose_6P [cyto]: symbol CC00466_cyto
- 3_Oxostearoyl_ACP [cyto]: symbol CC02293_cyto
- TroponinC [cyto]: symbol CC00011_cyto
- Phenylalanine [cyto]: symbol CC00301_cyto
- Cysteine [cyto]: symbol CC00319_cyto
- TAG182_204_205 [lyso]: symbol CC00176_lyso
- CDP_DG225_226 [lyso]: symbol CC00084_lyso
- Acetaldehyde [cyto]: symbol CC00307_cyto
- 3_Hydroxyisobutyryl_CoA [mito]: symbol CC01443_mito
- TAG182_202_226 [micro]: symbol CC00191_micro
- Ribulose_5P [peroxy]: symbol CC00408_peroxy
- Docosahexaenoyl_CoA [mito]: symbol CC00145_mito
- NeuNGc [cyto]: symbol CC01335_cyto
- Galactose [ext]: symbol CC00342_ext
- N__omega__Hydroxyarginine [cyto]: symbol CC01877_cyto
- 3_Methyl_2_oxobutyrate [mito]: symbol CC00359_mito
- UTP [mito]: symbol CC00297_mito
- LPC180_00 [lyso]: symbol CC00211_lyso
- 1MG225_3P [mito]: symbol CC00060_mito
- PE180_181 [mito]: symbol CC00103_mito
- NADP+ [micro]: symbol CC00236_micro
- PG204_182 [mito]: symbol CC00120_mito
- Eicosapentaenoic_acid [lyso]: symbol CC00025_lyso
- UDP_galactose [cyto]: symbol CC00277_cyto
- Oxidized thioredoxin [mito]: symbol CC00510_mito
- Palmitate [lyso]: symbol CC00446_lyso
- Fructose_1,6PP [cyto]: symbol CC00520_cyto
- N_Acetylglucosamine [micro]: symbol CC00358_micro
- N_Formimino_L_glutamate [cyto]: symbol CC00577_cyto
- Aspartate [mito]: symbol CC00275_mito
- LPC204_00 [cyto]: symbol CC00213_cyto
- Isovaleryl_CoA [mito]: symbol CC01241_mito
- TAG180_181_183 [cyto]: symbol CC00163_cyto
- PI203_204 [mito]: symbol CC00133_mito
- TAG160_161_225 [cyto]: symbol CC00159_cyto
- S__3_Methylbutanoyl__dihydrolipoamide [mito]: symbol CC01597_mito
- DG182_183_P [cyto]: symbol CC02455_cyto
- Lysine [cyto]: symbol CC00273_cyto
- Palmitate [cyto]: symbol CC00446_cyto
- sn_Glycerol_3P [mito]: symbol CC00315_mito
- HMA [cyto]: symbol CC01555_cyto
- 5_Methyl_THF [cyto]: symbol CC00578_cyto
- TAG182_202_225 [micro]: symbol CC00190_micro
- dCTP [cyto]: symbol CC00587_cyto
- TAG182_203_224 [lyso]: symbol CC00183_lyso
- Ornithine [mito]: symbol CC00299_mito
- 2_Aminomuconate [cyto]: symbol CC01127_cyto
- Thioredoxin [cyto]: symbol CC00509_cyto
- Arachidonyl_CoA [cyto]: symbol CC02183_cyto
- Formate [ext]: symbol CC00281_ext
- PI204_224 [cyto]: symbol CC00128_cyto
- TAG160_161_225 [micro]: symbol CC00159_micro
- AMP [peroxy]: symbol CC00250_peroxy
- TAG182_202_224 [lyso]: symbol CC00189_lyso
- _4,7,10,13,16__docosapentaenoic_acid [cyto]: symbol CC00046_cyto
- decanoic_acid [lyso]: symbol CC02366_lyso
- PGP182_182 [mito]: symbol CC00110_mito
- _S__3_Hydroxy_2_methylbutyryl_CoA [mito]: symbol CC01507_mito
- NH3 [peroxy]: symbol CC00244_peroxy
- _4,7,10,13,16__docosapentaenoic_acid [ext]: symbol CC00046_ext
- TroponinT [cyto]: symbol CC00010_cyto
- ATP [cyto]: symbol CC00232_cyto
- Arginine [ext]: symbol CC00285_ext
- Mannose [ext]: symbol CC00374_ext
- 1MG180_3P [mito]: symbol CC00056_mito
- PC182_202 [lyso]: symbol CC00099_lyso
- FADH2 [mito]: symbol CC00990_mito
- TAG160_161_204 [cyto]: symbol CC00156_cyto
- dTMP [mito]: symbol CC00528_mito
- CDP_choline [cyto]: symbol CC00483_cyto
- GlcCerd181_180 [lyso]: symbol CC00207_lyso
- Docosatetraenoic_acid [ext]: symbol CC00028_ext
- TAG160_161_180 [lyso]: symbol CC00150_lyso
- ATP [micro]: symbol CC00232_micro
- GSSG [mito]: symbol CC00345_mito
- PI225_226 [micro]: symbol CC00132_micro
- Phenylpyruvate [cyto]: symbol CC00381_cyto
- TAG160_161_182 [cyto]: symbol CC00152_cyto
- Hexanoyl_CoA [cyto]: symbol CC01629_cyto
- Thiamin_PP [cyto]: symbol CC00291_cyto
- Lignocerate [lyso]: symbol CC02007_lyso
- Acetate [cyto]: symbol CC00262_cyto
- Titin [cyto]: symbol CC00012_cyto
- _R__Mevalonate [peroxy]: symbol CC00563_peroxy
- Eicosatetraenoic_acid [cyto]: symbol CC00026_cyto
- _4,7,10,13,16__docosapentaenoic_acid [mito]: symbol CC00046_mito
- Stearidonoyl_CoA [cyto]: symbol CC00032_cyto
- Geranyl_PP [peroxy]: symbol CC00508_peroxy
- decanoic_acid [ext]: symbol CC02366_ext
- CDP_DG180_181 [cyto]: symbol CC00079_cyto
- Maltose [cyto]: symbol CC00414_cyto
- Deoxycytidine [ext]: symbol CC00794_ext
- H2O2 [peroxy]: symbol CC00256_peroxy
- TAG182_202_203 [micro]: symbol CC00186_micro
- Docosapentaenoic_acid [micro]: symbol CC00030_micro
- GalCerd181_180 [micro]: symbol CC00205_micro
- DG182_203_P [mito]: symbol CC00074_mito
- DG204_182_P [cyto]: symbol CC02459_cyto
- Cholesterol_ester_ol [cyto]: symbol CC02219_cyto
- Ribose_5P [cyto]: symbol CC00335_cyto
- Inosine [mito]: symbol CC00475_mito
- N_Acetylglucosamine_6P [cyto]: symbol CC00523_cyto
- TAG182_204_204 [micro]: symbol CC00175_micro
- PE225_226 [micro]: symbol CC00108_micro
- TAG203_204_224 [lyso]: symbol CC00195_lyso
- beta_Alanine [mito]: symbol CC00320_mito
- UDP_xylose [micro]: symbol CC00401_micro
- PC180_181 [mito]: symbol CC00095_mito
- _2E__Hexadecenoyl_CoA [mito]: symbol CC01631_mito
- TAG203_204_224 [micro]: symbol CC00195_micro
- _R__5_Diphosphomevalonate [cyto]: symbol CC00905_cyto
- Crotonyl_CoA [mito]: symbol CC00792_mito
- PS180_181 [mito]: symbol CC00087_mito
- Palmitolate [ext]: symbol CC02178_ext
- N_Methylhistamine [cyto]: symbol CC01600_cyto
- NAD+ [micro]: symbol CC00233_micro
- N_Methylethanolamine_P [cyto]: symbol CC00938_cyto
- D_3_Hydroxydodecanoyl_ACP [cyto]: symbol CC01819_cyto
- Eicosapentaenoyl_CoA [cyto]: symbol CC00147_cyto
- Deoxyuridine [cyto]: symbol CC00630_cyto
- Oxalosuccinate [mito]: symbol CC01653_mito
- Cholesterol_ester_epa [cyto]: symbol CC00042_cyto
- 3_Hydroxyanthranilate [cyto]: symbol CC00684_cyto
- TAG203_204_226 [cyto]: symbol CC00197_cyto
- 3_Sulfopyruvate [mito]: symbol CC01719_mito
- TAG182_202_203 [cyto]: symbol CC00186_cyto
- PI182_202 [mito]: symbol CC00131_mito
- Dodecanoyl_ACP [cyto]: symbol CC01614_cyto
- gamma_Linolenate [ext]: symbol CC01976_ext
- Cys_Gly [cyto]: symbol CC01004_cyto
- Folate [ext]: symbol CC00616_ext
- Xanthine [peroxy]: symbol CC00540_peroxy
- CMP [mito]: symbol CC00280_mito
- CDP_DG225_226 [cyto]: symbol CC00084_cyto
- TAG203_204_226 [lyso]: symbol CC00197_lyso
- Cholesterol_ester_palmn [lyso]: symbol CC02217_lyso
- 3_Oxooctanoyl_ACP [cyto]: symbol CC01812_cyto
- GlcCerd181_160 [micro]: symbol CC00206_micro
- Cystine [mito]: symbol CC00609_mito
- PE225_226 [lyso]: symbol CC00108_lyso
- 5,6_Dihydrouracil [cyto]: symbol CC00568_cyto
- Malonyl_ACP [cyto]: symbol CC00937_cyto
- Acetate [peroxy]: symbol CC00262_peroxy
- Tetracosatetraenoic_acid [cyto]: symbol CC00029_cyto
- Dimethylglycine [cyto]: symbol CC00850_cyto
- NH3 [mito]: symbol CC00244_mito
- Glucosamine_6P [cyto]: symbol CC00518_cyto
- 3_Oxododecanoyl_ACP [cyto]: symbol CC01818_cyto
- Deoxycytidine [cyto]: symbol CC00794_cyto
- CMP [micro]: symbol CC00280_micro
- FMN [cyto]: symbol CC00284_cyto
- PE182_203 [cyto]: symbol CC00106_cyto
- Hexanoate [ext]: symbol CC00220_ext
- Thiocysteine [cyto]: symbol CC01093_cyto
- Pyridoxine [ext]: symbol CC00488_ext
- Phenylalanine [ext]: symbol CC00301_ext
- Docosatetraenoic_acid [micro]: symbol CC00028_micro
- Histidine [ext]: symbol CC00353_ext
- 10_Formyl_THF [cyto]: symbol CC00432_cyto
- Xanthine [cyto]: symbol CC00540_cyto
- LPC00_181 [micro]: symbol CC00212_micro
- Glutamate [lyso]: symbol CC00254_lyso
- Riboflavin [cyto]: symbol CC00452_cyto
- Acetyl_ACP [cyto]: symbol CC01424_cyto
- Arachidonate [micro]: symbol CC00422_micro
- cAMP [micro]: symbol CC00654_micro
- Riboflavin [ext]: symbol CC00452_ext
- Glycerate [cyto]: symbol CC00455_cyto
- L_Carnitine [peroxy]: symbol CC00490_peroxy
- Propanoate [mito]: symbol CC00378_mito
- DG180_181 [cyto]: symbol CC00063_cyto
- 14_Demethyllanosterol [peroxy]: symbol CC01594_peroxy
- Histidine [mito]: symbol CC00353_mito
- 4_Aminobutyrate [cyto]: symbol CC00504_cyto
- Oleoyl_CoA [mito]: symbol CC00620_mito
- dTDP [mito]: symbol CC00527_mito
- TAG182_204_205 [cyto]: symbol CC00176_cyto
- Lysine [ext]: symbol CC00273_ext
- Isocitrate [cyto]: symbol CC00486_cyto
- Deoxyguanosine [cyto]: symbol CC00500_cyto
- Cholesterol_ester_myr [cyto]: symbol CC00039_cyto
- 4_Trimethylammoniobutanoate [mito]: symbol CC00921_mito
- Creatine [cyto]: symbol CC00480_cyto
- PI182_204 [lyso]: symbol CC00129_lyso
- Glutamyl_5P [mito]: symbol CC01312_mito
- PS160_161 [lyso]: symbol CC00086_lyso
- AKG [ext]: symbol CC00255_ext
- CO [cyto]: symbol CC00435_cyto
- CDP_DG204_222 [lyso]: symbol CC00080_lyso
- Cholesterol_ester_arach [lyso]: symbol CC02223_lyso
- Butyrate [ext]: symbol CC00443_ext
- Cholesterol [ext]: symbol CC00398_ext
- PC160_161 [lyso]: symbol CC00094_lyso
- PC182_204 [mito]: symbol CC00097_mito
- PE204_224 [micro]: symbol CC00104_micro
- DG203_204_P [cyto]: symbol CC00077_cyto
- NH3 [micro]: symbol CC00244_micro
- Arginine [mito]: symbol CC00285_mito
- PS225_226 [mito]: symbol CC00092_mito
- Glycine [cyto]: symbol CC00265_cyto
- IMP [peroxy]: symbol CC00348_peroxy
- PS182_204 [cyto]: symbol CC00089_cyto
- FAD [mito]: symbol CC00246_mito
- Pyridoxal [ext]: symbol CC00447_ext
- CDP_DG182_204 [mito]: symbol CC00081_mito
- Docosapentaenoic_acid [ext]: symbol CC00030_ext
- gamma_Linolenoyl_CoA [peroxy]: symbol CC02182_peroxy
- dITP [mito]: symbol CC00987_mito
- Squalene 2,3_oxide [micro]: symbol CC00865_micro
- 2PG [cyto]: symbol CC00683_cyto
- HMG_CoA [cyto]: symbol CC00522_cyto
- CDP_DG182_181 [mito]: symbol CC02462_mito
- Spermine [mito]: symbol CC00745_mito
- DG182_181_P [mito]: symbol CC02456_mito
- Pantothenate [ext]: symbol CC00788_ext
- 8Z_11Z_14Z_17Z_eicosatetraenoyl_CoA [cyto]: symbol CC00148_cyto
- Orotate [mito]: symbol CC00476_mito
- Formylglutathione [cyto]: symbol CC02317_cyto
- Oxidized thioredoxin [cyto]: symbol CC00510_cyto
- Isobutyryl_CoA [mito]: symbol CC00682_mito
- Guanosine [ext]: symbol CC00542_ext
- Hydroxypyruvate [cyto]: symbol CC00383_cyto
- O2 [cyto]: symbol CC00237_cyto
- PI_pool [lyso]: symbol CC02205_lyso
- Cholesterol_ester_pool [lyso]: symbol CC02172_lyso
- TAG160_161_182 [micro]: symbol CC00152_micro

This is Karlstaedt2012 - CardioNet, A Human Metabolic Network (BioModels MODEL1212040000).

Organism: Homo sapiens
Publication: PMID 22929619

Karlstaedt2012 - CardioNet, A Human Metabolic Network
CardioNet is a functionally validated metabolic network of the human cardiomyocyte that enables theorectical studies of cellular metabolic processes.
This model is described in the article:
CardioNet: A human metabolic network suited for the study of cardiomyocyte metabolism.
Karlstaedt A, Fliegner D, Kararigas G, Ruderisch HS, Regitz-Zagrosek V, Holzhütter HG.
BMC Syst Biol. 2012 Aug 29;6(1):114.
Abstract:
BACKGROUND: Availability of oxygen and nutrients in the coronary circulation is a crucial determinant of cardiac performance. Nutrient composition of coronary blood may significantly vary in specific physiological and pathological conditions, for example, administration of special diets, long-term starvation, physical exercise or diabetes. Quantitative analysis of cardiac metabolism from a systems biology perspective may help to a better understanding of the relationship between nutrient supply and efficiency of metabolic processes required for an adequate cardiac output. RESULTS:
Here we present CardioNet, the first large-scale reconstruction of the metabolic network of the human cardiomyocyte comprising 1793 metabolic reactions, including 560 transport processes in six compartments. We use flux-balance analysis to demonstrate the capability of the network to accomplish a set of 368 metabolic functions required for maintaining the structural and functional integrity of the cell. Taking the maintenance of ATP, biosynthesis of ceramide, cardiolipin and further important phospholipids as examples, we analyse how a changed supply of glucose, lactate, fatty acids and ketone bodies may influence the efficiency of these essential processes. CONCLUSIONS:
CardioNet is a functionally validated metabolic network of the human cardiomyocyte that enables theorectical studies of cellular metabolic processes crucial for the accomplishment of an adequate cardiac output. (part 1 of 10)